asiaticoside
organism not stated, Comparative Toxicogenomics Database, MeSH C004446

Effects on cell and tissue processes:
- asiaticoside results in increased positive regulation of wound healing, in Tissues (PMID 11214479)
